NMD surveillance complex (Nonsense-mediated mRNA decay surveillance complex)
Signalling relations curated in SPIKE. Organism: Homo sapiens.

- Complex with members: SMG1, UPF1, ETF1, GSPT2